Nifedipine Action Pathway (New) (PW127889)

Organism: Homo sapiens
Category: Drug Action

Summary:
Nifedipine is a dihydropyridine calcium channel blocker indicated for the management of several subtypes of angina pectoris, and hypertension. It can be found under the brand names Adalat, Afeditab CR, Nifediac, Nifedical, and Procardia. Nifedipine, or BAY a 1040, is a first generation dihydropyridine L-type calcium channel blocker, similar to nicardipine. Nifedipine was developed by Bayer and first described in the literature, along with other dihydropyridines, in 1972. Since nifedipine's development, second and third generation dihydropyridines have been developed with slower onsets and longer durations of action. Nifedipine blocks voltage gated L-type calcium channels in vascular smooth muscle and myocardial cells. This blockage prevents the entry of calcium ions into cells during depolarization, reducing peripheral arterial vascular resistance and dilating coronary arteries. The alpha-1C, alpha-1D, and beta-2 subunits are targeted. Nifedipine can be administered via oral capsules or tablets. These actions reduce blood pressure and increase the supply of oxygen to the heart, alleviating angina. Some side effects of using nifedipine may include headaches, dizziness, flushing, and palpitations.

Proteins:
Myosin light chain kinase, smooth muscle (MYLK, Q15746); Voltage-dependent L-type calcium channel subunit beta-1 (CACNB1, Q02641); Voltage-dependent L-type calcium channel subunit alpha-1C (CACNA1C, Q13936); Myosin light chain 3 (MYL3, P08590); Inositol 1,4,5-trisphosphate receptor type 1 (ITPR1, Q14643); Voltage-dependent calcium channel subunit alpha-2/delta-1 (CACNA2D1, P54289); Calmodulin; Kinase

Genes in the diagram:
PPP1CB, CALM1

Compounds and other labels in the diagram:
Activation; Calcium; Inhibition; Magnesium; Manganese; Nifedipine; Protein

References:
PMID 29126136, PMID 30725737, PMID 2278590, PMID 8171118